Ankrah2021 - Genome scale metabolic model of Drosophila gut microbe Lactobacillus plantarum (BioModels MODEL2002040006): Arginine biosynthesis
Organism: Lactiplantibacillus plantarum
11 reactions and 17 genes.

reaction | equation | compartment | EC | gene rule | PMID
Glutamate-5-semialdehyde dehydrogenase | L-Glutamate 5-phosphate + H+ + NADPH -> L-Glutamate 5-semialdehyde + NADP+ + Phosphate | cytoplasm | 1.2.1.41 | LpDm1_3018 | -
Carbamoyl-phosphate synthase (glutamine-hydrolysing) | 2 ATP + L-Glutamine + H2O + Bicarbonate -> 2 ADP + Carbamoyl phosphate + L-Glutamate + 2 H+ + Phosphate | cytoplasm | 6.3.5.5 | (LpDm1_0633 and LpDm1_0632) or (LpDm1_3104 and LpDm1_3105) or (LpDm1_2745 and LpDm1_2746) | -
Ornithine carbamoyltransferase | Carbamoyl phosphate + Ornithine <-> L-Citrulline + H+ + Phosphate | cytoplasm | 2.1.3.3 | LpDm1_3110 | -
Argininosuccinate synthase | L-Aspartate + ATP + L-Citrulline -> AMP + N(omega)-(L-Arginino)succinate + H+ + Diphosphate | cytoplasm | 6.3.4.5 | LpDm1_1260 | -
Argininosuccinate lyase | N(omega)-(L-Arginino)succinate <-> L-Arginine + Fumarate | cytoplasm | 4.3.2.1 | LpDm1_1261 | -
N-acetylglutamate synthase | Acetyl-CoA + L-Glutamate -> N-Acetyl-L-glutamate + CoA + H+ | cytoplasm | 2.3.1.1 | LpDm1_3107 | -
Acetylglutamate kinase | N-Acetyl-L-glutamate + ATP -> N-Acetyl-L-glutamyl 5-phosphate + ADP | cytoplasm | 2.7.2.8 | LpDm1_3108 | -
N-acetyl-g-glutamyl-phosphate reductase | N-Acetyl-L-glutamyl 5-phosphate + H+ + NADPH <-> N-Acetyl-L-glutamate 5-semialdehyde + NADP+ + Phosphate | cytoplasm | 1.2.1.38 | LpDm1_3106 | -
Acetylornithine transaminase | N-Acetyl-L-glutamate 5-semialdehyde + L-Glutamate <-> N2-Acetyl-L-ornithine + 2-Oxoglutarate | cytoplasm | 2.6.1.11 | LpDm1_3109 | -
Ornithine transacetylase | N2-Acetyl-L-ornithine + L-Glutamate <-> N-Acetyl-L-glutamate + Ornithine | cytoplasm | 2.3.1.35 | LpDm1_3107 | -
Acetylornithine deacetylase | N2-Acetyl-L-ornithine + H2O -> Acetate + Ornithine | cytoplasm | 3.5.1.16 | LpDm1_0100 or LpDm1_0173 or LpDm1_1813 | -